Mechanistic target of rapamycin pathway downregulates bone morphogenetic protein signaling to promote oligodendrocyte differentiation
The mechanistic target of rapamycin pathway downregulates bone morphogenetic protein signaling to promote oligodendrocyte differentiation. Isis M. Ornelas, et al. Glia. ;68(6):1274-1290. PMC7368967, F10

mTOR regulates BMP signaling in differentiation OPCs. Schematic illustrating mTOR regulation of BMP signaling in spinal cord OPCs. In control OPCs, mTOR either directly or indirectly inhibits BMPs and BMPR1. mTOR promotes FKBP12 expression and formation of the regulatory complex at the Id2 promoter. Compared to control cells, mTOR cKO OPCs have decreased expression of FKBP12, increased BMP signaling at the receptor, and increased downstream phosphorylation of Smad1/5/8. When mTOR is inhibited, the levels of Sip1 and HDAC2 bound to the Id2 promoter are reduced, resulting in increased expression of Id2, an inhibitor of oligodendrocyte differentiation

Candidate Homo sapiens genes, from OCR of the figure and alias matching: HDAC1, BMPR2, SMAD5, SMAD1, HDAC2, MTOR, ID2, DAXX
